Organism: Thermoplasma volcanium (strain ATCC 51530 / DSM 4299 / JCM 9571 / NBRC 15438 / GSS1)

Sub-pathway: 5-amino-6-(D-ribitylamino)uracil from GTP
Step 1 of 4: GTP cyclohydrolase-2, gene ribA (TV0574), UniProt Q97B83, EC 3.5.4.25
  GTP + 4 H2O = 2,5-diamino-6-hydroxy-4-(5-phosphoribosylamino)-pyrimidine + formate + 2 phosphate + 3 H(+) [RHEA:23704]
  Cofactors: Zn(2+)
  Function: Catalyzes the conversion of GTP to 2,5-diamino-6-ribosylamino-4(3H)-pyrimidinone 5'-phosphate (DARP), formate and pyrophosphate.
  Evidence for the pathway: by sequence model

Pathway: riboflavin biosynthesis (cofactor biosynthesis) in Thermoplasma volcanium (strain ATCC 51530 / DSM 4299 / JCM 9571 / NBRC 15438 / GSS1).
